MNXR200107: reaction in the MetaNetX namespace

Reaction: L-asparagine (MNXM1107821) + aldehydo-D-glucose (MNXM1364062) = N-(1-deoxy-D-fructos-1-yl)-L-asparagine (MNXM1559891) + H2O (WATER)
Mass and charge balanced.

The same reaction in each source database:
- MetaCyc RXN-23528: aldehydo-D-glucose + L-asparagine => N-(1-deoxy-D-fructos-1-yl)-L-asparagine + H2O
